Equation: a 1,2-diacyl-sn-glycero-3-phospho-(1D-myo-inositol) + H2O = a 2-acyl-sn-glycero-3-phospho-D-myo-inositol + a fatty acid + H(+)
Left side:
- a 1,2-diacyl-sn-glycero-3-phospho-(1D-myo-inositol) [1-phosphatidyl-1D-myo-inositol(1−)]: CHEBI:57880; formula C11H16O13PR2, charge -1; SMILES *C(=O)OC[C@H](COP(=O)([O-])O[C@@H]1[C@H](O)[C@H](O)[C@@H](O)[C@H](O)[C@H]1O)OC(*)=O
- H2O [water]: CHEBI:15377; formula H2O, charge 0; SMILES O
Right side:
- a 2-acyl-sn-glycero-3-phospho-D-myo-inositol [2-acyl-sn-glycero-3-phospho-1D-myo-inositol(1−)]: CHEBI:64872; formula C10H17O12PR, charge -1; SMILES *C(=O)O[C@H](CO)COP(=O)([O-])O[C@@H]1[C@H](O)[C@H](O)[C@@H](O)[C@H](O)[C@H]1O
- a fatty acid [fatty acid anion]: CHEBI:28868; formula CO2R, charge -1; SMILES *C(=O)[O-]
- H(+) [hydron]: CHEBI:15378; formula H, charge 1; SMILES [H+]
Reaction SMILES (left to right): *C(=O)OC[C@H](COP(=O)([O-])O[C@@H]1[C@H](O)[C@H](O)[C@@H](O)[C@H](O)[C@H]1O)OC(*)=O.[H]O[H]>>*C(=O)O[C@H](CO)COP(=O)([O-])O[C@@H]1[C@H](O)[C@H](O)[C@@H](O)[C@H](O)[C@H]1O.*C(=O)[O-].[H+]
Status: approved, chemically balanced.
Specific form of: a glycerophospholipid + H2O = a 2-acyl-sn-glycero-3-phospholipid + a fatty acid + H(+) (RHEA:67424)
General form of 5 reaction(s):
- 1,2-dihexadecanoyl-sn-glycero-3-phospho-(1D-myo-inositol) + H2O = 2-hexadecanoyl-sn-glycero-3-phospho-(1D-myo-inositol) + hexadecanoate + H(+) (RHEA:66708)
- a 1-acyl-2-(5Z,8Z,11Z,14Z-eicosatetraenoyl)-sn-glycero-3-phospho-(1D-myo-inositol) + H2O = 2-(5Z,8Z,11Z,14Z-eicosatetraenoyl)-sn-glycero-3-phospho-(1D-myo-inositol) + a fatty acid + H(+) (RHEA:73971)
- 1-(9Z-octadecenoyl)-2-(7Z,10Z,13Z,16Z,19Z-docosapentaenoyl)-sn-glycero-3-phospho-1D-myo-inositol + H2O = 2-(7Z,10Z,13Z,16Z,19Z-docosapentaenoyl)-sn-glycero-3-phospho-1D-myo-inositol + (9Z)-octadecenoate + H(+) (RHEA:76971)
- 1,2-di-(9Z-octadecenoyl)-sn-glycero-3-phospho-1D-myo-inositol + H2O = 2-(9Z-octadecenoyl)-sn-glycero-3-phospho-1D-myo-inositol + (9Z)-octadecenoate + H(+) (RHEA:76979)
- 1-(9Z-octadecenoyl)-2-(8Z,11Z,14Z-eicosatrienoyl)-sn-glycero-3-phospho-1D-myo-inositol + H2O = 2-(8Z,11Z,14Z-eicosatrienoyl)-sn-glycero-3-phospho-1D-myo-inositol + (9Z)-octadecenoate + H(+) (RHEA:76983)

Enzymes curated in Swiss-Prot (3 proteins, 3 organisms):
- Homo sapiens (Human): DDHD1 (Q8NEL9; physiological direction left-to-right; experimental; PMID:20359546, PMID:37189713)
- Bos taurus (Bovine): DDHD1 (O46606; physiological direction left-to-right; by similarity)
- Mus musculus (Mouse): Ddhd1 (Q80YA3; physiological direction left-to-right; curator inference; PMID:30221923, PMID:37189713)

Literature: PMID:20359546, PMID:24599962

Enzyme classification: EC 3.1.1.118, phospholipid sn-1 acylhydrolase
Gene Ontology function: GO:0008970 glycerophospholipid phospholipase A1 activity
Cross-references: MetaCyc RXN-20520; KEGG R12795
Rhea entry RHEA:35263.
